TTL: innate immunity interactions
Curated in InnateDB. Organism: Homo sapiens.

- TTL interacts with ELAVL1 (physical association; TTL rna). anti bait coimmunoprecipitation, epithelial cell, cervical cancer cell line, PMID 19322201